Characterised fungal biosynthetic genes: 3-keto-dehydrosulphurenic acid (FunBGCs)

Organism: Antrodia cinnamomea

Genes, in cluster order
- AcSMT1 (XHS80625.1; 350 aa, +): methyltransferase AcSMT1

References: PMID 39617723